Reaction: octadecanoyl-CoA (MNXM1104352) + 1,2-Diacyl-sn-glycerol (1-hexadecanoyl,2-(9Z)-octadecenoyl, 16:0/18:1(9Z)) (MNXM145574) = 1-hexadecanoyl-2-(9Z)-octadecenoyl-3-octadecanoyl-sn-glycerol (MNXM133746) + CoA (MNXM727276)
Not balanced or not checked.
Compounds:
- octadecanoyl-CoA (MNXM1104352; chebi:57394), C39H66N7O17P3S, charge -4, SMILES CCCCCCCCCCCCCCCCCC(=O)SCCNC(=O)CCNC(=O)[C@H](O)C(C)(C)COP(=O)([O-])OP(=O)([O-])OC[C@H]1O[C@@H](N2C=NC3=C2N=CN=C3N)[C@H](O)[C@@H]1OP(=O)([O-])[O-]
- 1,2-Diacyl-sn-glycerol (1-hexadecanoyl,2-(9Z)-octadecenoyl, 16:0/18:1(9Z)) (MNXM145574; biggM:12dgr1601819Z)
- 1-hexadecanoyl-2-(9Z)-octadecenoyl-3-octadecanoyl-sn-glycerol (MNXM133746; chebi:77623), C55H104O6, charge 0, SMILES CCCCCCCC/C=C\CCCCCCCC(=O)O[C@H](COC(=O)CCCCCCCCCCCCCCC)COC(=O)CCCCCCCCCCCCCCCCC
- CoA (MNXM727276; chebi:57287), C21H32N7O16P3S, charge -4, SMILES CC(C)(COP(=O)([O-])OP(=O)([O-])OC[C@H]1O[C@@H](N2C=NC3=C2N=CN=C3N)[C@H](O)[C@@H]1OP(=O)([O-])[O-])[C@@H](O)C(=O)NCCC(=O)NCCS

The same reaction in each source database:
- BiGG: Coenzyme A + Triacylglycerol (16:0/18:1(9Z)/18:0) = 1,2-Diacyl-sn-glycerol (1-hexadecanoyl,2-(9Z)-octadecenoyl, 16:0/18:1(9Z)) + Octadecanoyl-coa
- ModelSEED: octadecanoyl-CoA + 1,2-Diacyl-sn-glycerol (1-hexadecanoyl,2-(9Z)-octadecenoyl, 16:0/18:1(9Z)) = CoA + Triacylglycerol (16:0/18:1(9Z)/18:0)

Names: Acyl-CoA: diacylglycerol acyltransferase (18:0); acyl-CoA: diacylglycerol acyltransferase (18:0); R_ACOADAGAT1601819Z180

Source identifiers: BiGG ACOADAGAT1601819Z180, ModelSEED rxn34806
MetaNetX MNXR138000
